Transcription factor: PAX7 (paired box 7)
Species: Homo sapiens
Database: OmniPath curated transcription factor targets

Targets, with the resources that list them (1):
- MYF5 (myogenic factor 5): CollecTRI, GEREDB, SIGNOR; PMID 18066051, 29681515
